Automatic matches of the figure's words to Homo sapiens gene names (unchecked): MMP3, LRP4, MUSK, DOK7
Automatic matches of the figure's words to Mus musculus gene names (unchecked): Mmp3, Lrp4, Musk, Dok7

Caption: Crucial cells and molecules involved in postsynaptic responses in the regenerative niche at the vertebrate neuromuscular junction (NMJ). In normally innervated NMJs (A), agrin/LRP4/MuSK signalling is triggered by nerve terminal‐secreted agrin, which leads to Dok7 activation with the subsequent clustering of nAChRs mediated by rapsyn, specifically in regions that correlate with presynaptic active zones (a). Importantly, nAChR surface levels are stable and are maintained by an active turnover process (b). Distinct routes modulate either positively or negatively nAChR levels in the postsynaptic membrane, including nAChR recycling, de novo synthesis, or nAChR degradation (c). Skeletal muscle fibre denervation (B) leads to the loss of muscle membrane organization (d), along with decreased nAChR stability at the cell surface, triggering an increase in nAChR degradation over nAChR turnover, thus decreasing nAChR levels after long‐term denervation. Moreover, in order to maintain NMJ organization, effectors of the agrin/LRP4/MuSK pathway increase their expression after NMJ injury (e), whereas the matrix metalloproteinase MMP3 secreted by terminal Schwann cells becomes inactive (f) avoiding agrin processing and therefore increasing agrin levels in the synaptic region. Also, terminal Schwann cells secrete agrin and neuregulin specifically at their extended processes (g), leading to nAChR synthesis in non‐synaptic muscle regions. ACh, acetylcholine; AChR, acetylcholine receptor; Dok7, downstream of tyrosine kinase 7; LRP4, lipoprotein receptor related protein‐4; MMP3, matrix metalloproteinase 3; MuSK, muscle‐specific tyrosine kinase receptor; nAChR, nicotinic acetylcholine receptor; rapsyn, 43 kDa receptor‐associated protein of the synapse.
Paper: Motor function recovery: deciphering a regenerative niche at the neuromuscular synapse. Diego Zelada, et al. Biol Rev Camb Philos Soc. 2021 Apr;96(2):752-766. PMC7986695, F2
Pathway figure: Crucial cells and molecules involved in postsynaptic responses in the regenerative niche at the vertebrate neuromuscular junction (NMJ)
